RHEA:11408: riboflavinase

Enzyme classification: EC 3.5.99.1, riboflavinase
Equation: riboflavin + H2O + H(+) = lumichrome + ribitol
Participants:
- riboflavin [riboflavin(1−)]: CHEBI:57986; formula C17H19N4O6, charge -1; SMILES Cc1cc2nc3c(=O)[n-]c(=O)nc-3n(C[C@H](O)[C@H](O)[C@H](O)CO)c2cc1C
- H2O [water]: CHEBI:15377; formula H2O, charge 0; SMILES O
- H(+) [hydron]: CHEBI:15378; formula H, charge 1; SMILES [H+]
- lumichrome: CHEBI:17781; formula C12H10N4O2, charge 0; SMILES Cc1cc2nc3[nH]c(=O)[nH]c(=O)c3nc2cc1C
- ribitol: CHEBI:15963; formula C5H12O5, charge 0; SMILES OC[C@@H](O)[C@@H](O)[C@@H](O)CO
Reaction SMILES (left to right): CC1=C(C)C=C2C(=C1)/N=C1C(=O)[N-]C(=O)\N=C/1N2C[C@H](O)[C@H](O)[C@H](O)CO.[H]O[H].[H+]>>CC1=C(C)C=C2/N=C3/C(=O)NC(=O)N/C3=N/C2=C1.OC[C@@H](O)[C@@H](O)[C@@H](O)CO
Status: approved, chemically balanced.
Gene Ontology function: GO:0050258 riboflavinase activity
Cross-references: MetaCyc RIBOFLAVINASE-RXN; KEGG R01732

Literature: PMID:13357454
